a reduced type I cytochrome c3 (cpd48974) in ModelSEED biochemistry

formula C34H32FeN4O4R2S2, charge -2; SMILES *SC(C)C1=C(C)C2=[N+]3C1=Cc1c(C)c(CCC(=O)[O-])c4[n]1[Fe-2]31[n]3c(c(C)c(C(C)S*)c3=C2)=CC2=[N+]1C(=C4)C(CCC(=O)[O-])=C2C

MetaCyc Type-I-Cytochromes-c3-Reduced

Formed in:
- Sulfite + H2S + 2 an oxidized type I cytochrome c3 <=> H+ + H2S2O3 + 2 a reduced type I cytochrome c3 (rxn57331)
- H2 + 2 an oxidized type I cytochrome c3 <=> 2 H+ + 2 a reduced type I cytochrome c3 (rxn57838)
- Menaquinols + 2 an oxidized type I cytochrome c3 <=> 2 H+ + Menaquinones + 2 a reduced type I cytochrome c3 (rxn57910)
- Formate + 2 an oxidized type I cytochrome c3 <=> CO2 + H+ + 2 a reduced type I cytochrome c3 (rxn58024)
- Reduced-ferredoxins + an oxidized type I cytochrome c3 <=> Oxidized-ferredoxins + a reduced type I cytochrome c3 (rxn59476)